SynGO synapse annotation of RHOA
Organism: Homo sapiens
Type: Gene Ontology causal activity model
Rationale: Fig.1: "Spatiotemporal dynamics of RhoA activation during long-term structural plasticity induced in single spines" Fig.3: "Spatial profile of RhoA and Cdc42 activities" RhoA becomes activated in dendritic spines upon local glutamate uncaging, and spine becomes enlarged.. Experimental description: - Tissue slices were of rat species: "Hippocampal cultured slices were prepared from postnatal day 6-7 rats as described" - Over-expressed protein is of human species: "Monomeric enhanced green fluorescent protein fused RhoA (mEGFP-RhoA) and mEGFP-Cdc42 were prepared by inserting human RhoA and Cdc42 coding sequences into the pEGFP-C1 vector (Clontech) containing the A206K monomeric mutation in EGFP"
Gene products: RHOA

Annotated activities:
1. activity of RHOA [PMID 21423166]
   part of: regulation of modification of postsynaptic actin cytoskeleton (occurs in glutamatergic synapse (part of hippocampal formation)) [PMID 21423166]